Ortholog: solute carrier family 45, member 3
KEGG ortholog K15379
Symbol: SLC45A3

[Pathways]
  Transcriptional misregulation in cancer (map05202)
  MicroRNAs in cancer (map05206)

[Functional classification]
  KEGG Orthology (KO) > Brite Hierarchies > Protein families: signaling and cellular processes > Transporters
  Transporters > Solute carrier family (SLC) > SLC45: H+/sugar cotransporter

[Genes in model organisms]
  Homo sapiens (human): SLC45A3
  Mus musculus (house mouse): Slc45a3
  Rattus norvegicus (rat): Slc45a3
  Danio rerio (zebrafish): slc45a3, zgc:77158

[Cross-references]
  TC: 2.A.2.4

[References]
  Xu J et al. Identification and characterization of prostein, a novel prostate-specific protein. Cancer Res 61:1563-8 (2001)
  Rickman DS et al. SLC45A3-ELK4 is a novel and frequent erythroblast transformation-specific fusion transcript in prostate cancer. Cancer Res 69:2734-8 (2009) doi:10.1158/0008-5472.CAN-08-4926
